Chronic Inhibition of STAT3/STAT5 in Treatment-Resistant Human Breast Cancer Cell Subtypes: Convergence on the ROS/SUMO Pathway and Its Effects on xCT Expression and System xc- Activity.
Chronic Inhibition of STAT3/STAT5 in Treatment-Resistant Human Breast Cancer Cell Subtypes: Convergence on the ROS/SUMO Pathway and Its Effects on xCT Expression and System xc- Activity. Katja Linher-Melville, et al. PLoS One. 2016;11(8):e0161202. PMC4981357, Fig 7

Proposed mechanism by which xCT is down-regulated in response to chronic SH-4-54 treatment, resulting in resistant clones of a subtype of aggressive, triple-negative human breast cancers cells (represented in the current study by MDA-MB-231 cells): (1) inhibiting constitutive STAT3 phosphorylation via continuous SH-4-54 administration (2) increases the level of intracellular ROS, resulting in (3) de-SUMOylation of STAT5 (details shown), which (4) enables STAT5 to be phosphorylated. Activated STAT5 translocates to the nucleus, (5) where it functions as a transcriptional repressor by binding to a GAS/STAT site in the xCT promoter, thereby (6) reducing xCT mRNA and (7) xCT protein levels. This ultimately destabilizes the cellular redox balance by (8) limiting the activity of system xc- at the plasma membrane, reducing the import of cystine concomitant with the export of glutamate.

Candidate Homo sapiens genes, from OCR of the figure and alias matching: STAT3, UBA2, SAE1
